Complex: CENP-A recruiting complex
Organism: Mus musculus
Complex Portal accession: CPX-3273
Also called: Mis18 complex
Assembly: Heterooctamer

Orchestrates the deposition of CENP-A, the centromere-specific histone H3 variant which is required for recruitment and assembly of kinetochore proteins, mitotic progression and chromosome segregation. The redistribution of CENP-A nucleosomes between the two new DNA strands is necessary to maintain the epigenetic mark of the centromere and leads to the dilution of CENP-A nucleosomes. The Mis18 complex localizes to centromeres just prior to the pre-nucleosomal HJURP/CENP-A/H4 complex and is absolutely required for the CENP-A-specific chaperone, Holliday junction recognition protein (HJURP, Q6PG16) to reach the centromeres. CDK phosphorylation of MISBP1 during G2 and mitosis, prior to the metaphase-to-anaphase transition, negatively regulates complex assembly. Plk1 phosphorylation activates Mis18 complex recruitment to the centromeres during G1.

Properties: The MIS18A/B heterotrimer is stabilised by the formation of a triple-helical bundle with a Mis18A/B well-conserved globular domain (Yippee/MeDiY) heterodimer and Mis18AYippee monomer arranged as a linear array. Two such Mis18A/B heterotrimers assemble as a hetero-hexamer via the homodimerisation of the Mis18AYippee domains.

Gene Ontology: CENP-A recruiting complex (GO:0098654); chromosome, centromeric region (GO:0000775); CENP-A containing chromatin assembly (GO:0034080)

Components:
- Oip5 (Protein Mis18-beta, UniProt A2AQ14), 1 copy
- Mis18bp1 (Mis18-binding protein 1, UniProt Q80WQ8), 2 copies
- Mis18a (Protein Mis18-alpha, UniProt Q9CZJ6), 4 copies

Evidence: biological system reconstruction evidence based on orthology evidence used in manual assertion (ECO:0005544)
References: PMID 25202874, PMID 38951710